Organism: Salmonella agona (strain SL483)

Sub-pathway: N-acetyl-alpha-D-glucosamine 1-phosphate from alpha-D-glucosamine 6-phosphate (route II)
Step 2 of 2: Bifunctional protein GlmU, gene glmU (SeAg_B4087), UniProt B5EYZ3, EC 2.7.7.23, 2.3.1.157
  alpha-D-glucosamine 1-phosphate + acetyl-CoA = N-acetyl-alpha-D-glucosamine 1-phosphate + CoA + H(+) [RHEA:13725]
  N-acetyl-alpha-D-glucosamine 1-phosphate + UTP + H(+) = UDP-N-acetyl-alpha-D-glucosamine + diphosphate [RHEA:13509]
  Cofactors: Mg(2+)
  Location: Cytoplasm
  Function: Catalyzes the last two sequential reactions in the de novo biosynthetic pathway for UDP-N-acetylglucosamine (UDP-GlcNAc). The C-terminal domain catalyzes the transfer of acetyl group from acetyl coenzyme A to glucosamine-1-phosphate (GlcN-1-P) to produce N-acetylglucosamine-1-phosphate (GlcNAc-1-P), which is converted into UDP-GlcNAc by the transfer of uridine 5-monophosphate (from uridine 5-triphosphate), a reaction catalyzed by the N-terminal domain.
  Evidence for the pathway: by sequence model

Sub-pathway: UDP-N-acetyl-alpha-D-glucosamine from N-acetyl-alpha-D-glucosamine 1-phosphate
Step 1 of 1: Bifunctional protein GlmU, gene glmU (SeAg_B4087), UniProt B5EYZ3, EC 2.7.7.23, 2.3.1.157
  alpha-D-glucosamine 1-phosphate + acetyl-CoA = N-acetyl-alpha-D-glucosamine 1-phosphate + CoA + H(+) [RHEA:13725]
  N-acetyl-alpha-D-glucosamine 1-phosphate + UTP + H(+) = UDP-N-acetyl-alpha-D-glucosamine + diphosphate [RHEA:13509]
  Cofactors: Mg(2+)
  Location: Cytoplasm
  Evidence for the pathway: by sequence model

Pathway: UDP-N-acetyl-alpha-D-glucosamine biosynthesis (nucleotide-sugar biosynthesis) in Salmonella agona (strain SL483).
